Organism: Mus musculus
Source: TRRUST v2
Content: regulatory links found by sentence-based text mining and checked by hand

Activated targets (1):
- H19 (H19, imprinted maternally expressed transcript): PMID 24703882

Repressed targets (9):
- Bbc3 (BCL2 binding component 3): PMID 24998847, 21339993
- Cdh1 (cadherin 1): PMID 15790452, 17655524, 18794357, 19288218, 19448627, 21470622
- Cdx2 (caudal type homeobox 2): PMID 17599044
- Col2a1 (collagen, type II, alpha 1): PMID 12917416
- Ctnnb1 (catenin beta 1): PMID 15790452
- Dsg2 (desmoglein 2): PMID 15790452
- Lpar2 (lysophosphatidic acid receptor 2): PMID 17671192
- Ocln (occludin): PMID 15790452
- Tjp1 (tight junction protein 1): PMID 15790452

Transcription factor: Snai2 (snail family zinc finger 2)
